Increase, Adenomas/carcinomas (bronchioloalveolar)
Key event 736, AOP-Wiki

Level of organisation: Tissue
Organ: lung
Component: object Adenoma (D000236), action increased
Component: object Carcinoma (D002277), action increased
Upstream events: Increase, Hyperplasia (terminal bronchiolar cells)

Part of:
- Cytotoxicity leading to bronchioloalveolar adenomas and carcinomas (in mouse) (AOP 109, as adverse outcome)